A drug

[Properties]
Formula: C18H19N5O3S. HCl
Exact mass: 421.0975
Mol weight: 421.90

[Efficacy]
Antineoplastic

Name of this drug: Denibulin hydrochloride (USAN)
KEGG drug D06579

[Comment]
Vascular disrupting agents (VDAs)
Treatment of solid tumors

[Cross-references]
CAS: 779356-64-8
PubChem: 47208235
LigandBox: D06579
